MNXR148057: procollagen-L-proline,2-oxoglutarate:oxygen oxidoreductase (4-hydroxylating)

Reaction: 2-oxoglutarate + O2 + Procollagen L-proline = CO2 + succinate + Procollagen trans-4-hydroxy-L-proline
Mass and charge balanced.
Compounds:
- 2-oxoglutarate (MNXM1368744; chebi:16810), C5H4O5, charge -2, SMILES O=C([O-])CCC(=O)C(=O)[O-]
- O2 (MNXM735438; chebi:15379), O2, charge 0, SMILES O=O
- Procollagen L-proline (MNXM738620; keggC:C01078), C6H8N2O2*2, charge 0, SMILES [*]NC(=O)[C@@H]1CCCN1C([*])=O
- CO2 (MNXM13; chebi:16526), CO2, charge 0, SMILES O=C=O
- succinate (MNXM25; chebi:30031), C4H4O4, charge -2, SMILES O=C([O-])CCC(=O)[O-]
- Procollagen trans-4-hydroxy-L-proline (MNXM7700; keggC:C04398), C6H8N2O3*2, charge 0, SMILES [*]NC(=O)[C@@H]1C[C@@H](O)CN1C([*])=O
EC numbers: 1.14.11.2 (procollagen-proline 4-dioxygenase)

The same reaction in each source database:
- KEGG R03219 (procollagen-L-proline,2-oxoglutarate:oxygen oxidoreductase (4-hydroxylating)): Procollagen L-proline + 2-Oxoglutarate + Oxygen <=> Procollagen trans-4-hydroxy-L-proline + Succinate + CO2
